# compound 3 [PMID: 23134120]
Type: synthetic organic

Targets:
D2 receptor [DRD2] (agonist; pKi 6.9; human; PMID 23134120)
D3 receptor [DRD3] (agonist; pKi 6.8; human; PMID 23134120)
κ receptor [OPRK1] (agonist, partial agonist; pKi 8.2; human; PMID 23134120)
κ receptor [OPRK1] (agonist, partial agonist; pEC50 7.5; human; PMID 23134120)
μ receptor [OPRM1] (agonist; pKi 6.1; human; PMID 23134120)